Reaction catalysed:
- Cleavage of -Lys-Lys-|-Xaa and -Lys-Arg-|-Xaa bonds
Cofactors recorded on its proteins: Ca(2+) (1)

Swiss-Prot proteins (1 in 1 organisms):
- Aeromonas sobria: asp (Q9L5A4)

This is EC 3.4.21.121, Lys-Lys/Arg-Xaa endopeptidase.
Other names: Aeromonas extracellular serine protease
Class: Hydrolases (EC 3.-.-.-) > Acting on peptide bonds (peptidases) (EC 3.4.-.-) > Serine endopeptidases (EC 3.4.21.-)
Comments:
- The enzyme is a serine peptidase, which has been shown to cleave prothrombin and prekallikrein.
- It hydrolyzes the complement component C5 releasing complement component C5a.
